Pathway figure: Simplified illustration of the purine transport and metabolism pathways in a P
Paper: Purine import into malaria parasites as a target for antimalarial drug development. I.J. Frame, et al. Ann N Y Acad Sci. ;1342(1):19-28. PMC4405406, Figure 1
Possible Homo sapiens genes, matched automatically to the figure's text: ALPK2, MFAP1, EMP2, BRAP

Caption: Simplified illustration of the purine transport and metabolism pathways in a P. falciparum–infected RBC. More detailed metabolic pathways are available in other reviews., Colored circles represent transporters and channels for the given substrates. The number of circles for a given transporter does not indicate relative abundance or transport capacity; they simply indicate the pathway a given substrate may take to cross a particular membrane. The light blue circle with the question mark represents the AMP-transport pathway that has been shown to exist functionally but whose molecular identity is unknown. In the interest of simplifying the figure, the parasitophorus vacuole membrane that surrounds the parasite in not shown because it is non-selectively permeable to small molecules such as purines. Purine transport pathways into various subcellular organelles that contain DNA that must be replicated during the parasite life cycle, such as the mitochondrion and apicoplast, are not shown., Nor is PfENT2, whose substrate specificity is unknown but is localized in the parasite endoplasmic reticulum. PfENT3, whose cellular localization and substrate specificity is unknown, is also not shown. PfENT4 is shown in the parasite plasma membrane, but localization experiments have not been performed. hENT1, human ENT1; hFNT1, human facilitated nucleobase transporter 1; NPP, new permeability pathway; hAK, human adenosine kinase; hADA, human adenosine deaminase; hPNP, human purine nucleoside phosphorylase; hHGPRT, human hypoxanthine guanine phosphoribosyl transferase; IMP, inosine monophosphate; PfADA, P. falciparum adenosine deaminase; PfPNP, P. falciparum purine nucleoside phosphorylase; PfHGXPRT, P. falciparum hypoxanthine guanine xanthine phosphoribosyl transferase; XMP, xanthine monophosphate.
